Organism: Homo sapiens
Source: DisGeNet, disease

Members (2):
KCNE2, SCN5A

Category: LONG QT SYNDROME 3/6, DIGENIC Disorder